A mathematical model

Component membrane
  values: V = -87 millivolt, Cm = 12 microF
  d(V)/dtime = (-(i_Na + i_K + i_Leak)) / Cm
Component sodium_channel
  values: g_Na_max = 400000 microS, E_Na = 40 millivolt
  g_Na = m^3 * h * g_Na_max
  i_Na = (g_Na + 140) * (V - E_Na)
Component sodium_channel_m_gate
  values: m = 0.01
  alpha_m = 100 * (-V - 48) / (exp((-V - 48) / 15) - 1)
  beta_m = 120 * (V + 8) / (exp((V + 8) / 5) - 1)
  d(m)/dtime = alpha_m * (1 - m) - beta_m * m
Component sodium_channel_h_gate
  values: h = 0.8
  alpha_h = 170 * exp((-V - 90) / 20)
  beta_h = 1000 / (1 + exp((-V - 42) / 10))
  d(h)/dtime = alpha_h * (1 - h) - beta_h * h
Component potassium_channel
  i_K = (g_K1 + g_K2) * (V + 100)
  g_K1 = 1200 * exp((-V - 90) / 50) + 15 * exp((V + 90) / 60)
  g_K2 = 1200 * n^4
Component potassium_channel_n_gate
  values: n = 0.01
  alpha_n = 0.1 * (-V - 50) / (exp((-V - 50) / 10) - 1)
  beta_n = 2 * exp((-V - 90) / 80)
  d(n)/dtime = alpha_n * (1 - n) - beta_n * n
Component leakage_current
  values: g_L = 75 microS, E_L = -60 millivolt
  i_Leak = g_L * (V - E_L)

This is Noble Purkinje Fibre Model 1962 (CellML model, repository 0u812/noble_1962).

Publication: PMID 14480151

This model has been curated by both Penny Noble and James Lawson and is known to run in COR, JSim and OpenCell.
This model is valid CellML and has consistent units
In 1962, Denis Noble published one of the first mathematical models of a cardiac cell. By adapting the equations of the original Hodgkin-Huxley squid axon model (1952), Noble described the long lasting action and pace-maker potentials of the Purkinje fibres of the heart. The potassium-current equations differ from those of Hodgkin and Huxley in that the potassium ions are assumed to flow through two types of channel in the membrane. By contrast, the sodium current equations are very similar to those of Hodgkin and Huxley.
The main failure of the Noble (1962) model is that it only includes one voltage gated inward current, INa. Calcium currents had not yet been discovered, but there was a clue in the model that something was missing. The only way the model could be made to work was to greatly extend the voltage range of the sodium current by reducing the voltage dependence of the sodium activation process. In effect the sodium current was made to serve the function of both the sodium and the calcium channels as far as the plateau is concerned. There was a clear experimental prediction: either sodium channels in the heart are quantitatively different from those in neurons, or other inward current-carrying channels must exist. Both predictions are correct.
The complete original paper reference is cited below:
A Modification of the Hodgkin-Huxley Equations Applicable to Purkinje Fibre Action and Pace-maker Potentials, Noble, D. 1962 Journal of Physiology , 160, 317-352. PubMed ID: 14480151